Type: fusion protein
Organism: Homo sapiens

Targets:
1. [this fusion protein] increases the expression of FGFR4 by transcriptional regulation. PMID 25211658
2. [this fusion protein] increases the expression of IGF1R by transcriptional regulation. PMID 25211658
3. [this fusion protein] increases the expression of IGF2 by transcriptional regulation. PMID 25211658
4. [this fusion protein] increases the expression of MET by transcriptional regulation. PMID 25211658
5. [this fusion protein] increases the expression of PDGFA by transcriptional regulation. PMID 25211658

Regulator: PAX3-FOXO1
Identifier: SIGNOR-FP12